Chrysophanol-mediated suppression of the inflammatory response
PMC7868569

Automatic matches of the figure's words to Homo sapiens gene names (unchecked): HMGB1, IL1B, HDAC3
